MNXR163463: protoheme,donor:oxygen oxidoreductase (mycobilin-producing)

Reaction: 3 Reduced acceptor + heme b + 3 O2 = Fe(2+) + mycobilin a + 3 Acceptor + 3 H2O
Not balanced or not checked.
Compounds:
- Reduced acceptor (MNXM1102419; keggC:C00030)
- heme b (MNXM249; chebi:60344), C34H30FeN4O4, charge -2, SMILES C=CC1=C(C)C2=CC3=C(C=C)C(C)=C4C=C5C(C)=C(CCC(=O)[O-])C6=[N+]5[Fe-2]5(N7C(=CC1=[N+]25)C(C)=C(CCC(=O)[O-])C7=C6)N43
- O2 (MNXM735438; chebi:15379), O2, charge 0, SMILES O=O
- Fe(2+) (MNXM1370983; chebi:29033), Fe, charge 2, SMILES [Fe+2]
- mycobilin a (MNXM570948; chebi:136507), C34H32N4O7, charge -2, SMILES C=CC1=C(C(=O)C2=C(C)C(CCC(=O)[O-])=C(/C=C3\N=C(/C=C4\NC(=O)C(C=C)=C4C)C(C)=C3CCC(=O)[O-])N2)NC(C=O)=C1C
- Acceptor (MNXM8975; keggC:C00028)
- H2O (WATER; mnx:WATER), H2O, charge 0, SMILES [H]O[H]
EC numbers: 1.14.99.57 (heme oxygenase (mycobilin-producing))

The same reaction in each source database:
- KEGG R11741 (protoheme,donor:oxygen oxidoreductase (mycobilin-producing)): Heme + 3 Reduced acceptor + 3 Oxygen <=> Mycobilin a + Fe2+ + 3 Acceptor + 3 H2O
